Category: Specifically
Organism: Homo sapiens
Source: UniProt tissue, tissue

Members (19):
BCAN, CFAP69, CILP, DSG3, GPR173, HPSE, ITM2C, KIRREL3, KRT20, MEPE, MEX3B, PIWIL1, PPP1R12A, SMIM20, SMTNL1, SPZ1, STC1, TREM2, TRPM1